MNXR168935: palmitoyl-[glycerolipid] 3-(E)-desaturase

Reaction: 2 oxidized [2Fe-2S]-[ferredoxin] (MNXM1089881) + a 1-acyl-2-[(3E)-hexadec-3-enoyl]-glycerolipid (MNXM151674) + 2 H2O (WATER) = 2 reduced [2Fe-2S]-[ferredoxin] (MNXM1089882) + a 1-acyl-2-hexadecanoyl-glycerolipid (MNXM151676) + O2 (MNXM735438)
Not balanced or not checked.
Compounds:
- oxidized [2Fe-2S]-[ferredoxin] (MNXM1089881; rheaG:10000)
- a 1-acyl-2-[(3E)-hexadec-3-enoyl]-glycerolipid (MNXM151674; chebi:87002), C20H34O5*2, charge 0, SMILES [*]OC[C@@H](COC([*])=O)OC(=O)C/C=C/CCCCCCCCCCCC
- H2O (WATER; mnx:WATER), H2O, charge 0, SMILES [H]O[H]
- reduced [2Fe-2S]-[ferredoxin] (MNXM1089882; rheaG:10001)
- a 1-acyl-2-hexadecanoyl-glycerolipid (MNXM151676; chebi:86999), C20H36O5*2, charge 0, SMILES [*]OC[C@@H](COC([*])=O)OC(=O)CCCCCCCCCCCCCCC
- O2 (MNXM735438; chebi:15379), O2, charge 0, SMILES O=O
EC numbers: 1.14.19.43 (palmitoyl-[glycerolipid] 3-(E)-desaturase)

The same reaction in each source database:
- Rhea 46764: a 1-acyl-2-hexadecanoyl-glycerolipid + 2 reduced [2Fe-2S]-[ferredoxin] + O2 + 2 H(+) = a 1-acyl-2-[(3E)-hexadec-3-enoyl]-glycerolipid + 2 oxidized [2Fe-2S]-[ferredoxin] + 2 H2O
